# Ldb1 (LIM domain binding 1)

Organism: Mus musculus
Source: TRRUST v2
Content: regulatory links found by sentence-based text mining and checked by hand

Activated targets (2):
- Epb42 (erythrocyte membrane protein band 4.2): PMID 16800816
- Runx1 (runt related transcription factor 1): PMID 17823307

Repressed targets (2):
- Nlrp2 (NLR family, pyrin domain containing 2): PMID 10767331
- Tcf3 (transcription factor 3): PMID 10767331

Targets, direction not stated (7):
- Arx (aristaless related homeobox): PMID 23193182
- Bmp7 (bone morphogenetic protein 7): PMID 17452977
- Fgf10 (fibroblast growth factor 10): PMID 22411555
- Glp1r (glucagon-like peptide 1 receptor): PMID 23193182
- Igf1 (insulin-like growth factor 1): PMID 23193182
- Lhx6 (LIM homeobox protein 6): PMID 10393337
- Mafa (MAF bZIP transcription factor A): PMID 23193182
